Transport systems of one family in the Transporter Classification Database (Putative transport proteins).

UP of 151 aas and 4 TMSs
Example: UP of Lokiarchaeum sp. GC14-75
Protein: KKK45629 - KKK45629.1 hypothetical protein Lokiarch_08310 - Lokiarchaeum sp. GC14_75 - 4 TMS

Uncharacterized protein of 185 aas and 3-5 TMSs
Example: UP of Candidatus Lokiarchaeota archaeon (sediment metagenome)
Protein: TFG02683.1 - hypothetical protein EU540_01035 - Candidatus Lokiarchaeota archaeon - 3 TMS

Uncharacterized protein of 262 aas and 3 - 4 TMSs
Example: UP of Candidatus Lokiarchaeota archaeon (marine sediment metagenome)
Protein: RLI64023.1 - hypothetical protein DRO88_08430 - Candidatus Lokiarchaeota archaeon - 3 TMS

The entry described above is The Uncharacterized Archaeal/Bacterial 3 - 5 TMS Protein (UAB3-5P) Family (TC 9.B.342).